iECD_1391: Murein Recycling
Organism: Escherichia coli BL21(DE3)
38 reactions and 29 genes.

reaction | equation | compartment | EC | gene rule | PMID
D-alanine-D-alanine dipeptidase | D-Alanyl-D-alanine + H2O -> 2 D-Alanine | cytosol | 3.4.13.22 | ddpX | -
Murein D,D-endopeptidase (murein3px4p) (periplasm) | H2O + Two disacharide linked murein units, tripeptide crosslinked tetrapeptide (A2pm->D-ala) (middle of chain) -> Two linked disacharide tetrapeptide and tripeptide murein units (uncrosslinked, middle of chain) | periplasm | - | dacB or mepA or pbpG | -
Murein lytic transglycosylase (murein4p3p) (periplasm) | Two linked disacharide tetrapeptide and tripeptide murein units (uncrosslinked, middle of chain) -> N-Acetyl-D-glucosamine(anhydrous)N-Acetylmuramyl-tripeptide + N-Acetyl-D-glucosamine(anhydrous)N-Acetylmuramyl-tetrapeptide | periplasm | - | mltE or mltF or mltC or slt or mltA or mltB | -
N-Acetyl-D-glucosamine(anhydrous)N-Acetylmuramyl-tripeptide amidase (periplasm) | N-Acetyl-D-glucosamine(anhydrous)N-Acetylmuramyl-tripeptide + H2O -> L-alanine-D-glutamate-meso-2,6-diaminoheptanedioate + N-Acetyl-D-glucosamine(anhydrous)N-Acetylmuramic acid | periplasm | - | amiA or amiC or amiB | -
Tripeptide (LalaDgluMdap) transport via ABC system (periplasm) | L-alanine-D-glutamate-meso-2,6-diaminoheptanedioate [periplasm] + ATP [cytosol] + H2O [cytosol] -> L-alanine-D-glutamate-meso-2,6-diaminoheptanedioate [cytosol] + ADP [cytosol] + H+ [cytosol] + Phosphate [cytosol] | several | - | mppA and oppB and oppC and oppD and oppF | -
L-alanyl-gamma-D-glutamyl-meso-diaminopimelate hydrolase | L-alanine-D-glutamate-meso-2,6-diaminoheptanedioate + H2O -> Meso-2,6-Diaminoheptanedioate + L-alanine-D-glutamate | cytosol | - | ycjI | -
L-alanyl-gamma-glutamate epimerase | L-alanine-D-glutamate <-> L-alanine-L-glutamate | cytosol | 5.1.1.20 | ycjG | -
L-alanyl-gamma-L-glutamate peptidase | L-alanine-L-glutamate + H2O -> L-Alanine + L-Glutamate | cytosol | 3.4.13.18 | pepD | -
UDP-N-acetylmuramate:L-alanyl-gamma-D-glutamyl-meso-diaminopimelate ligase | L-alanine-D-glutamate-meso-2,6-diaminoheptanedioate + ATP + UDP-N-acetylmuramate -> ADP + H+ + Phosphate + UDP-N-acetylmuramoyl-L-alanyl-D-gamma-glutamyl-meso-2,6-diaminopimelate | cytosol | - | mpl | -
GlcNAc-anhMurNAc transport in via proton symport (periplasm) | N-Acetyl-D-glucosamine(anhydrous)N-Acetylmuramic acid [periplasm] + H+ [periplasm] -> N-Acetyl-D-glucosamine(anhydrous)N-Acetylmuramic acid [cytosol] + H+ [cytosol] | several | - | ampG | -
N-Acetyl-D-glucosamine(anhydrous)N-Acetylmuramyl beta -1,4-N-acetylglucosaminidase | N-Acetyl-D-glucosamine(anhydrous)N-Acetylmuramic acid + H2O -> N-Acetyl-D-glucosamine + 1,6-anhydrous-N-Acetylmuramate | cytosol | - | nagZ | -
N-acetylglucosamine kinase | N-Acetyl-D-glucosamine + ATP -> N-Acetyl-D-glucosamine 6-phosphate + ADP + H+ | cytosol | 2.7.1.59 | ymfA | -
1,6-anhydrous-N-Acetylmuramate kinase | 1,6-anhydrous-N-Acetylmuramate + ATP + H2O -> N-acetylmuramate 6-phosphate + ADP + H+ | cytosol | - | ydhH | -
GlcNAc-anhMurNAc tripeptide transport in via proton symport (periplasm) | N-Acetyl-D-glucosamine(anhydrous)N-Acetylmuramyl-tripeptide [periplasm] + H+ [periplasm] -> N-Acetyl-D-glucosamine(anhydrous)N-Acetylmuramyl-tripeptide [cytosol] + H+ [cytosol] | several | - | ampG | -
N-Acetyl-D-glucosamine(anhydrous)N-Acetylmuramyl-tripeptide amidase | N-Acetyl-D-glucosamine(anhydrous)N-Acetylmuramyl-tripeptide + H2O -> L-alanine-D-glutamate-meso-2,6-diaminoheptanedioate + N-Acetyl-D-glucosamine(anhydrous)N-Acetylmuramic acid | cytosol | - | ampD | -
N-Acetyl-D-glucosamine(anhydrous)N-Acetylmuramyl-tripeptide beta -1,4-N-acetylglucosaminidase | N-Acetyl-D-glucosamine(anhydrous)N-Acetylmuramyl-tripeptide + H2O -> N-Acetyl-D-glucosamine + 1,6-anhydrous-N-Acetylmuramyl-tripeptide | cytosol | - | nagZ | -
Anhydrous-N-Acetylmuramyl-tripeptide amidase | 1,6-anhydrous-N-Acetylmuramyl-tripeptide + H2O -> L-alanine-D-glutamate-meso-2,6-diaminoheptanedioate + 1,6-anhydrous-N-Acetylmuramate | cytosol | - | ampD | -
N-Acetyl-D-glucosamine(anhydrous)N-Acetylmuramyl-tetrapeptide amidase (periplasm) | N-Acetyl-D-glucosamine(anhydrous)N-Acetylmuramyl-tetrapeptide + H2O -> L-alanine-D-glutamate-meso-2,6-diaminoheptanedioate-D-alanine + N-Acetyl-D-glucosamine(anhydrous)N-Acetylmuramic acid | periplasm | - | amiA or amiC or amiB | -
Tetrapeptide L,D-carboxypeptidase (periplasm) | L-alanine-D-glutamate-meso-2,6-diaminoheptanedioate-D-alanine + H2O -> L-alanine-D-glutamate-meso-2,6-diaminoheptanedioate + D-Alanine | periplasm | - | - | -
Tetrapeptide (LalaDgluMdapDala) transport via ABC system (periplasm) | L-alanine-D-glutamate-meso-2,6-diaminoheptanedioate-D-alanine [periplasm] + ATP [cytosol] + H2O [cytosol] -> L-alanine-D-glutamate-meso-2,6-diaminoheptanedioate-D-alanine [cytosol] + ADP [cytosol] + H+ [cytosol] + Phosphate [cytosol] | several | - | oppA and oppB and oppC and oppD and oppF | -
Tetrapeptide L,D-carboxypeptidase | L-alanine-D-glutamate-meso-2,6-diaminoheptanedioate-D-alanine + H2O -> L-alanine-D-glutamate-meso-2,6-diaminoheptanedioate + D-Alanine | cytosol | - | ldcA | -
UDP-N-acetylmuramate:L-alanyl-gamma-D-glutamyl-meso-diaminopimelate-D-alanine ligase | L-alanine-D-glutamate-meso-2,6-diaminoheptanedioate-D-alanine + ATP + UDP-N-acetylmuramate -> ADP + H+ + Phosphate + UDP-N-acetylmuramoyl-L-alanyl-D-gamma-glutamyl-meso-2,6-diaminopimelate-D-alanine | cytosol | - | mpl | -
UDP-N-acetylmuramoyl-L-alanyl-D-gamma-glutamyl-meso-2,6-diaminopimelate-D-alanine L,D-carboxypeptidase | H2O + UDP-N-acetylmuramoyl-L-alanyl-D-gamma-glutamyl-meso-2,6-diaminopimelate-D-alanine -> D-Alanine + UDP-N-acetylmuramoyl-L-alanyl-D-gamma-glutamyl-meso-2,6-diaminopimelate | cytosol | - | ldcA | -
N-Acetyl-D-glucosamine(anhydrous)N-Acetylmuramyl-tetrapeptide L,D-carboxypeptidase (periplasmic) | N-Acetyl-D-glucosamine(anhydrous)N-Acetylmuramyl-tetrapeptide + H2O -> D-Alanine + N-Acetyl-D-glucosamine(anhydrous)N-Acetylmuramyl-tripeptide | periplasm | - | - | -
GlcNAc-anhMurNAc tetrapeptide transport in via proton symport (periplasm) | N-Acetyl-D-glucosamine(anhydrous)N-Acetylmuramyl-tetrapeptide [periplasm] + H+ [periplasm] -> N-Acetyl-D-glucosamine(anhydrous)N-Acetylmuramyl-tetrapeptide [cytosol] + H+ [cytosol] | several | - | ampG | -
N-Acetyl-D-glucosamine(anhydrous)N-Acetylmuramyl-tetrapeptide amidase | N-Acetyl-D-glucosamine(anhydrous)N-Acetylmuramyl-tetrapeptide + H2O -> L-alanine-D-glutamate-meso-2,6-diaminoheptanedioate-D-alanine + N-Acetyl-D-glucosamine(anhydrous)N-Acetylmuramic acid | cytosol | - | ampD | -
N-Acetyl-D-glucosamine(anhydrous)N-Acetylmuramyl-tetrapeptide L,D-carboxypeptidase | N-Acetyl-D-glucosamine(anhydrous)N-Acetylmuramyl-tetrapeptide + H2O -> D-Alanine + N-Acetyl-D-glucosamine(anhydrous)N-Acetylmuramyl-tripeptide | cytosol | - | ldcA | -
N-Acetyl-D-glucosamine(anhydrous)N-Acetylmuramyl-tetrapeptide beta -1,4-N-acetylglucosaminidase | N-Acetyl-D-glucosamine(anhydrous)N-Acetylmuramyl-tetrapeptide + H2O -> N-Acetyl-D-glucosamine + 1,6-anhydrous-N-Acetylmuramyl-tetrapeptide | cytosol | - | nagZ | -
Anhydrous-N-Acetylmuramyl-tetrapeptide amidase | 1,6-anhydrous-N-Acetylmuramyl-tetrapeptide + H2O -> L-alanine-D-glutamate-meso-2,6-diaminoheptanedioate-D-alanine + 1,6-anhydrous-N-Acetylmuramate | cytosol | - | ampD | -
Anhydrous-N-Acetylmuramyl-tetrapeptide L,D-carboxypeptidase | 1,6-anhydrous-N-Acetylmuramyl-tetrapeptide + H2O -> D-Alanine + 1,6-anhydrous-N-Acetylmuramyl-tripeptide | cytosol | - | ldcA | -
Murein D,D-endopeptidase (murein5px4p) (periplasm) | H2O + Two disacharide linked murein units, pentapeptide crosslinked tetrapeptide (A2pm->D-ala) (middle of chain) -> Two linked disacharide pentapeptide and tetrapeptide murein units (uncrosslinked, middle of chain) | periplasm | - | dacB or mepA or pbpG | -
Murein D,D-endopeptidase (murein4px4px4p) (periplasm) | H2O + Three disacharide linked murein units (tetrapeptide crosslinked tetrapeptide (A2pm->D-ala) & tetrapeptide corsslinked tetrapeptide (A2pm->D-ala)) (middle of chain) -> Three disacharide linked murein units (tetrapeptide crosslinked tetrapeptide (A2pm->D-ala), one uncrosslinked tetrapaptide) (middle of chain) | periplasm | - | dacB or mepA or pbpG | -
Murein lytic transglycosylase (murein4px4p4p) (periplasm) | Three disacharide linked murein units (tetrapeptide crosslinked tetrapeptide (A2pm->D-ala), one uncrosslinked tetrapaptide) (middle of chain) -> N-Acetyl-D-glucosamine(anhydrous)N-Acetylmuramyl-tetrapeptide + Two disacharide linked murein units, tetrapeptide corsslinked tetrapeptide (A2pm->D-ala) (middle of chain) | periplasm | - | mltB or mltE or mltC or mltF or slt or mltA | -
Murein D,D-endopeptidase (murein4px4p) (periplasm) | H2O + Two disacharide linked murein units, tetrapeptide corsslinked tetrapeptide (A2pm->D-ala) (middle of chain) -> Two linked disacharide tetrapeptide murein units (uncrosslinked, middle of chain) | periplasm | - | dacB or mepA or pbpG | -
Murein lytic transglycosylase (murein4p4p) (periplasm) | Two linked disacharide tetrapeptide murein units (uncrosslinked, middle of chain) -> 2 N-Acetyl-D-glucosamine(anhydrous)N-Acetylmuramyl-tetrapeptide | periplasm | - | mltF or mltC or slt or mltA or mltB or mltE | -
Murein L,D-endopeptidase (murein3px3p) (periplasm) | H2O + Two disacharide linked murein units, tripeptide crosslinked tripeptide (A2pm->A2pm) (middle of chain) -> Two linked disacharide tripeptide murein units (uncrosslinked, middle of chain) | periplasm | - | - | -
Murein lytic transglycosylase (murein3p3p) (periplasm) | Two linked disacharide tripeptide murein units (uncrosslinked, middle of chain) -> 2 N-Acetyl-D-glucosamine(anhydrous)N-Acetylmuramyl-tripeptide | periplasm | - | mltE or mltC or mltF or slt or mltA or mltB | -
Murein L,D-endopeptidase (murein5px3p) (periplasm) | H2O + Two disacharide linked murein units, pentapeptide corsslinked tripeptide (A2pm->A2pm) (middle of chain) -> Two linked disacharide pentapeptide and tripeptide murein units (uncrosslinked, middle of chain) | periplasm | - | - | -